# myosin-binding protein H
KEGG ortholog K24494
Symbol: MYBPH

## Pathways
- Cytoskeleton in muscle cells (map04820)

## Functional classification
- KEGG Orthology (KO) > Brite Hierarchies > Protein families: signaling and cellular processes > Domain-containing proteins not elsewhere classified
- Domain-containing proteins not elsewhere classified > Fibronectin (FN) domain-containing proteins > Fibronectin type III domain-containing proteins

## Genes in model organisms
- Homo sapiens (human): MYBPHL, MYBPH
- Mus musculus (house mouse): Mybph, Mybphl
- Rattus norvegicus (rat): Mybphl, Mybph
- Danio rerio (zebrafish): mybphb, mybpha

## Cross-references
- GO: 0008307

## References
- Vaughan KT et al. Human myosin-binding protein H (MyBP-H): complete primary sequence, genomic organization, and chromosomal localization. Genomics 16:34-40 (1993) PMID:8486381
